# Hoffman's Reflex
Organism: Homo sapiens
Source: DisGeNet, disease

Members (5):
- ABAT, ATXN7, CHRNB2, PMP22, TTPA